Glycerophospholipid Metabolism in Escherichia coli UM146 (part 1 of 2)
Subsystem of iUMN146_1321, a genome-scale metabolic model of Escherichia coli UM146. It holds 246 reactions and 24 genes.

- Dodecanoyl-ACP (n-C12:0ACP) + H+ + Phosphate => Acyl carrier protein + Dodecanoly-phosphate (n-C12:0) in the cytosol. Acyl-(acyl carrier protein):phosphate acyltransferase (C12:0), encoded by UM146_11855 and UM146_11875.
- Dodecanoly-phosphate (n-C12:0) + Glycerol 3-phosphate => 1-dodecanoyl-sn-glycerol 3-phosphate + H+ + Phosphate in the cytosol. Acyl-phosphate:glycerol-3-phosphate acyltransferase (C12:0), encoded by UM146_01005.
- 1-dodecanoyl-sn-glycerol 3-phosphate + Dodecanoyl-ACP (n-C12:0ACP) => Acyl carrier protein + 1,2-didodecanoyl-sn-glycerol 3-phosphate in the cytosol. 1-tetradecanoyl-sn-glycerol 3-phosphate O-acyltransferase (n-C12:0) (EC 2.3.1.51), encoded by UM146_01250.
- CTP + H+ + 1,2-didodecanoyl-sn-glycerol 3-phosphate => CDP-1,2-didodecanoylglycerol + Diphosphate in the cytosol. CDP-diacylglycerol synthetase (n-C12:0) (EC 2.7.7.41), encoded by cdsA [UM146_23680].
- CDP-1,2-didodecanoylglycerol + H2O => CMP + 2 H+ + 1,2-didodecanoyl-sn-glycerol 3-phosphate in the cytosol. CDP-Diacylglycerol pyrophostatase (n-C12:0) (EC 3.6.1.26), encoded by UM146_19820.
- H2O + 1,2-didodecanoyl-sn-glycerol 3-phosphate => 1,2-Diacyl-sn-glycerol (didodecanoyl, n-C12:0) + Phosphate in the cytosol. Phosphatidate phosphatase (n-C12:0), encoded by UM146_10380.
- 1,2-Diacyl-sn-glycerol (didodecanoyl, n-C12:0) + ATP => ADP + H+ + 1,2-didodecanoyl-sn-glycerol 3-phosphate in the cytosol. Diacylglycerol kinase (n-C12:0), encoded by UM146_20325.
- CDP-1,2-didodecanoylglycerol + Glycerol 3-phosphate => CMP + H+ + Phosphatidylglycerophosphate (didodecanoyl, n-C12:0) in the cytosol. Phosphatidylglycerol synthase (n-C12:0) (EC 2.7.8.5), encoded by UM146_07620.
- H2O + Phosphatidylglycerophosphate (didodecanoyl, n-C12:0) => Phosphatidylglycerol (didodecanoyl, n-C12:0) + Phosphate in the cytosol. Phosphatidylglycerol phosphate phosphatase (n-C14:0) (EC 3.1.3.27), encoded by UM146_10380 or UM146_15270.
- 2-Acyl-sn-glycero-3-phosphoethanolamine (n-C12:0) + Phosphatidylglycerol (didodecanoyl, n-C12:0) => Acyl phosphatidylglycerol (n-C12:0) + Sn-Glycero-3-phosphoethanolamine in the cytosol. Lysophospholipase L2 (acyltransferase, 2-acyl-glycerophosphoethanolamine, n-C12:0), encoded by UM146_19260.
- Sn-Glycero-3-phosphoethanolamine + H2O => Ethanolamine + Glycerol 3-phosphate + H+ in the cytosol. Glycerophosphodiester phosphodiesterase (Glycerophosphoethanolamine) (EC 3.1.4.46, 3.1.4.2), encoded by ugpQ [UM146_17335].
- Glycerol 3-phosphate + Tetradecanoyl-phosphate (n-C14:0) => 1-tetradecanoyl-sn-glycerol 3-phosphate + H+ + Phosphate in the cytosol. Acyl-phosphate:glycerol-3-phosphate acyltransferase (C14:0), encoded by UM146_01005.
- 1-tetradecanoyl-sn-glycerol 3-phosphate + Myristoyl-ACP (n-C14:0ACP) => Acyl carrier protein + 1,2-ditetradecanoyl-sn-glycerol 3-phosphate in the cytosol. 1-tetradecanoyl-sn-glycerol 3-phosphate O-acyltransferase (n-C14:0) (EC 2.3.1.51), encoded by UM146_01250.
- CTP + H+ + 1,2-ditetradecanoyl-sn-glycerol 3-phosphate => CDP-1,2-ditetradecanoylglycerol + Diphosphate in the cytosol. CDP-diacylglycerol synthetase (n-C14:0) (EC 2.7.7.41), encoded by cdsA [UM146_23680].
- CDP-1,2-ditetradecanoylglycerol + H2O => CMP + 2 H+ + 1,2-ditetradecanoyl-sn-glycerol 3-phosphate in the cytosol. CDP-Diacylglycerol pyrophostatase (n-C14:0) (EC 3.6.1.26), encoded by UM146_19820.
- H2O + 1,2-ditetradecanoyl-sn-glycerol 3-phosphate => 1,2-Diacyl-sn-glycerol (ditetradecanoyl, n-C14:0) + Phosphate in the cytosol. Phosphatidate phosphatase (n-C14:0), encoded by UM146_10380.
- 1,2-Diacyl-sn-glycerol (ditetradecanoyl, n-C14:0) + ATP => ADP + H+ + 1,2-ditetradecanoyl-sn-glycerol 3-phosphate in the cytosol. Diacylglycerol kinase (n-C14:0), encoded by UM146_20325.
- CDP-1,2-ditetradecanoylglycerol + Glycerol 3-phosphate => CMP + H+ + Phosphatidylglycerophosphate (ditetradecanoyl, n-C14:0) in the cytosol. Phosphatidylglycerol synthase (n-C14:0), encoded by UM146_07620.
- H2O + Phosphatidylglycerophosphate (ditetradecanoyl, n-C14:0) => Phosphatidylglycerol (ditetradecanoyl, n-C14:0) + Phosphate in the cytosol. Phosphatidylglycerol phosphate phosphatase (n-C14:0), encoded by UM146_10380 or UM146_15270.
- 2-Acyl-sn-glycero-3-phosphoethanolamine (n-C14:0) + Phosphatidylglycerol (ditetradecanoyl, n-C14:0) => Acyl phosphatidylglycerol (n-C14:0) + Sn-Glycero-3-phosphoethanolamine in the cytosol. Lysophospholipase L2 (acyltransferase, 2-acyl-glycerophosphoethanolamine, n-C14:0), encoded by UM146_19260.
- 2-Acyl-sn-glycero-3-phosphoglycerol (n-C14:0) + Phosphatidylglycerol (ditetradecanoyl, n-C14:0) => Acyl phosphatidylglycerol (n-C14:0) + Glycerophosphoglycerol in the cytosol. Lysophospholipase L2 (acyltransferase, 2-acyl-glycerophosphoglycerol, n-C14:0), encoded by UM146_19260.
- Glycerophosphoglycerol + H2O => Glycerol 3-phosphate + Glycerol + H+ in the cytosol. Glycerophosphodiester phosphodiesterase (Glycerophosphoglycerol) (EC 3.1.4.46), encoded by ugpQ [UM146_17335].
- Glycerol 3-phosphate + Tetradecanoyl-phosphate (n-C14:1) => 1-tetradec-7-enoyl-sn-glycerol 3-phosphate + H+ + Phosphate in the cytosol. Acyl-phosphate:glycerol-3-phosphate acyltransferase (C14:1), encoded by UM146_01005.
- 1-tetradec-7-enoyl-sn-glycerol 3-phosphate + Cis-tetradec-7-enoyl-[acyl-carrier protein] (n-C14:1) => Acyl carrier protein + 1,2-ditetradec-7-enoyl-sn-glycerol 3-phosphate in the cytosol. 1-tetradec-7-enoyl-sn-glycerol 3-phosphate O-acyltransferase (n-C14:1) (EC 2.3.1.51), encoded by UM146_01250.
- CTP + H+ + 1,2-ditetradec-7-enoyl-sn-glycerol 3-phosphate => CDP-1,2-ditetradec-7-enoylglycerol + Diphosphate in the cytosol. CDP-diacylglycerol synthetase (n-C14:1) (EC 2.7.7.41), encoded by cdsA [UM146_23680].
- CDP-1,2-ditetradec-7-enoylglycerol + H2O => CMP + 2 H+ + 1,2-ditetradec-7-enoyl-sn-glycerol 3-phosphate in the cytosol. CDP-Diacylglycerol pyrophostatase (n-C14:1) (EC 3.6.1.26), encoded by UM146_19820.
- H2O + 1,2-ditetradec-7-enoyl-sn-glycerol 3-phosphate => 1,2-Diacyl-sn-glycerol (ditetradec-7-enoyl, n-C14:1) + Phosphate in the cytosol. Phosphatidate phosphatase (n-C14:1), encoded by UM146_10380.
- 1,2-Diacyl-sn-glycerol (ditetradec-7-enoyl, n-C14:1) + ATP => ADP + H+ + 1,2-ditetradec-7-enoyl-sn-glycerol 3-phosphate in the cytosol. Diacylglycerol kinase (n-C14:1), encoded by UM146_20325.
- CDP-1,2-ditetradec-7-enoylglycerol + Glycerol 3-phosphate => CMP + H+ + Phosphatidylglycerophosphate (ditetradec-7-enoyl, n-C14:1) in the cytosol. Phosphatidylglycerol synthase (n-C14:1), encoded by UM146_07620.
- H2O + Phosphatidylglycerophosphate (ditetradec-7-enoyl, n-C14:1) => Phosphatidylglycerol (ditetradec-7-enoyl, n-C14:1) + Phosphate in the cytosol. Phosphatidylglycerol phosphate phosphatase (n-C14:1), encoded by UM146_10380 or UM146_15270.
- 2-Acyl-sn-glycero-3-phosphoethanolamine (n-C14:1) + Phosphatidylglycerol (ditetradec-7-enoyl, n-C14:1) => Acyl phosphatidylglycerol (n-C14:1) + Sn-Glycero-3-phosphoethanolamine in the cytosol. Lysophospholipase L2 (acyltransferase, 2-acyl-glycerophosphoethanolamine, n-C14:1), encoded by UM146_19260.
- 2-Acyl-sn-glycero-3-phosphoglycerol (n-C14:1) + Phosphatidylglycerol (ditetradec-7-enoyl, n-C14:1) => Acyl phosphatidylglycerol (n-C14:1) + Glycerophosphoglycerol in the cytosol. Lysophospholipase L2 (acyltransferase, 2-acyl-glycerophosphoglycerol, n-C14:1), encoded by UM146_19260.
- CDP-1,2-ditetradec-7-enoylglycerol + L-Serine => CMP + H+ + Phosphatidylserine (ditetradec-7-enoyl, n-C14:1) in the cytosol. Phosphatidylserine syntase (n-C14:1), encoded by pssA [UM146_03790].
- H+ + Phosphatidylserine (ditetradec-7-enoyl, n-C14:1) => CO2 + Phosphatidylethanolamine (ditetradec-7-enoyl, n-C14:1) in the cytosol. Phosphatidylserine decarboxylase (n-C14:1), encoded by psd [UM146_21050].
- Glycerol 3-phosphate + Hexadecanoyl-phosphate (n-C16:0) => 1-hexadecanoyl-sn-glycerol 3-phosphate + H+ + Phosphate in the cytosol. Acyl-phosphate:glycerol-3-phosphate acyltransferase (C16:0), encoded by UM146_01005.
- 1-hexadecanoyl-sn-glycerol 3-phosphate + Palmitoyl-ACP (n-C16:0ACP) => Acyl carrier protein + 1,2-dihexadecanoyl-sn-glycerol 3-phosphate in the cytosol. 1-hexadecanoyl-sn-glycerol 3-phosphate O-acyltransferase (n-C16:0) (EC 2.3.1.51), encoded by UM146_01250.
- CTP + H+ + 1,2-dihexadecanoyl-sn-glycerol 3-phosphate => CDP-1,2-dihexadecanoylglycerol + Diphosphate in the cytosol. CDP-diacylglycerol synthetase (n-C16:0) (EC 2.7.7.41), encoded by cdsA [UM146_23680].
- CDP-1,2-dihexadecanoylglycerol + H2O => CMP + 2 H+ + 1,2-dihexadecanoyl-sn-glycerol 3-phosphate in the cytosol. CDP-Diacylglycerol pyrophostatase (n-C16:0) (EC 3.6.1.26), encoded by UM146_19820.
- H2O + 1,2-dihexadecanoyl-sn-glycerol 3-phosphate => 1,2-Diacyl-sn-glycerol (dihexadecanoyl, n-C16:0) + Phosphate in the cytosol. Phosphatidate phosphatase (n-C16:0) (EC 3.1.3.4), encoded by UM146_10380.
- 1,2-Diacyl-sn-glycerol (dihexadecanoyl, n-C16:0) + ATP => ADP + H+ + 1,2-dihexadecanoyl-sn-glycerol 3-phosphate in the cytosol. Diacylglycerol kinase (n-C16:0) (EC 2.7.1.107), encoded by UM146_20325.
- CDP-1,2-dihexadecanoylglycerol + Glycerol 3-phosphate => CMP + H+ + Phosphatidylglycerophosphate (dihexadecanoyl, n-C16:0) in the cytosol. Phosphatidylglycerol synthase (n-C16:0) (EC 2.7.8.5), encoded by UM146_07620.
- H2O + Phosphatidylglycerophosphate (dihexadecanoyl, n-C16:0) => Phosphatidylglycerol (dihexadecanoyl, n-C16:0) + Phosphate in the cytosol. Phosphatidylglycerol phosphate phosphatase (n-C16:0) (EC 3.1.3.27), encoded by UM146_15270 or UM146_10380.
- 2-Acyl-sn-glycero-3-phosphoethanolamine (n-C16:0) + Phosphatidylglycerol (dihexadecanoyl, n-C16:0) => Acyl phosphatidylglycerol (n-C16:0) + Sn-Glycero-3-phosphoethanolamine in the cytosol. Lysophospholipase L2 (acyltransferase, 2-acyl-glycerophosphoethanolamine, n-C16:0), encoded by UM146_19260.
- 2-Acyl-sn-glycero-3-phosphoglycerol (n-C16:0) + Phosphatidylglycerol (dihexadecanoyl, n-C16:0) => Acyl phosphatidylglycerol (n-C16:0) + Glycerophosphoglycerol in the cytosol. Lysophospholipase L2 (acyltransferase, 2-acyl-glycerophosphoglycerol, n-C16:0), encoded by UM146_19260.
- CDP-1,2-dihexadecanoylglycerol + L-Serine => CMP + H+ + Phosphatidylserine (dihexadecanoyl, n-C16:0) in the cytosol. Phosphatidylserine syntase (n-C16:0) (EC 2.7.8.8), encoded by pssA [UM146_03790].
- H+ + Phosphatidylserine (dihexadecanoyl, n-C16:0) => CO2 + Phosphatidylethanolamine (dihexadecanoyl, n-C16:0) in the cytosol. Phosphatidylserine decarboxylase (n-C16:0) (EC 4.1.1.65), encoded by psd [UM146_21050].
- Glycerol 3-phosphate + Hexadecanoyl-phosphate (n-C16:1) => 1-hexadec-9-enoyl-sn-glycerol 3-phosphate + H+ + Phosphate in the cytosol. Acyl-phosphate:glycerol-3-phosphate acyltransferase (C16:1), encoded by UM146_01005.
- 1-hexadec-9-enoyl-sn-glycerol 3-phosphate + Cis-hexadec-9-enoyl-[acyl-carrier protein] (n-C16:1) => Acyl carrier protein + 1,2-dihexadec-9-enoyl-sn-glycerol 3-phosphate in the cytosol. 1-hexadec-7-enoyl-sn-glycerol 3-phosphate O-acyltransferase (n-C16:1) (EC 2.3.1.51), encoded by UM146_01250.
- CTP + H+ + 1,2-dihexadec-9-enoyl-sn-glycerol 3-phosphate => CDP-1,2-dihexadec-9-enoylglycerol + Diphosphate in the cytosol. CDP-diacylglycerol synthetase (n-C16:1) (EC 2.7.7.41), encoded by cdsA [UM146_23680].
- CDP-1,2-dihexadec-9-enoylglycerol + H2O => CMP + 2 H+ + 1,2-dihexadec-9-enoyl-sn-glycerol 3-phosphate in the cytosol. CDP-Diacylglycerol pyrophostatase (n-C16:1) (EC 3.6.1.26), encoded by UM146_19820.
- H2O + 1,2-dihexadec-9-enoyl-sn-glycerol 3-phosphate => 1,2-Diacyl-sn-glycerol (dihexadec-9-enoyl, n-C16:1) + Phosphate in the cytosol. Phosphatidate phosphatase (n-C16:1), encoded by UM146_10380.
- 1,2-Diacyl-sn-glycerol (dihexadec-9-enoyl, n-C16:1) + ATP => ADP + H+ + 1,2-dihexadec-9-enoyl-sn-glycerol 3-phosphate in the cytosol. Diacylglycerol kinase (n-C16:1), encoded by UM146_20325.
- CDP-1,2-dihexadec-9-enoylglycerol + Glycerol 3-phosphate => CMP + H+ + Phosphatidylglycerophosphate (dihexadec-9-enoyl, n-C16:1) in the cytosol. Phosphatidylglycerol synthase (n-C16:1) (EC 2.7.8.5), encoded by UM146_07620.
- H2O + Phosphatidylglycerophosphate (dihexadec-9-enoyl, n-C16:1) => Phosphatidylglycerol (dihexadec-9-enoyl, n-C16:1) + Phosphate in the cytosol. Phosphatidylglycerol phosphate phosphatase (n-C16:1) (EC 3.1.3.27), encoded by UM146_10380 or UM146_15270.
- 2 S-Adenosyl-L-methionine + Phosphatidylglycerol (dihexadec-9-enoyl, n-C16:1) => 2 S-Adenosyl-L-homocysteine + Cyclopropane phosphatidylglycerol (dihexadec-9,10-cyclo-anoyl, n-C16:0 cyclo) + 2 H+ in the cytosol. Cyclopropane fatty acid synthase (Phosphatidylglycerol, n-C16:0) (EC 2.1.1.79), encoded by UM146_08840.
- 2-Acyl-sn-glycero-3-phosphoethanolamine (n-C16:1) + Phosphatidylglycerol (dihexadec-9-enoyl, n-C16:1) => Acyl phosphatidylglycerol (n-C16:1) + Sn-Glycero-3-phosphoethanolamine in the cytosol. Lysophospholipase L2 (acyltransferase, 2-acyl-glycerophosphoethanolamine, n-C16:1), encoded by UM146_19260.
- 2-Acyl-sn-glycero-3-phosphoglycerol (n-C16:1) + Phosphatidylglycerol (dihexadec-9-enoyl, n-C16:1) => Acyl phosphatidylglycerol (n-C16:1) + Glycerophosphoglycerol in the cytosol. Lysophospholipase L2 (acyltransferase, 2-acyl-glycerophosphoglycerol, n-C16:1), encoded by UM146_19260.
- CDP-1,2-dihexadec-9-enoylglycerol + L-Serine => CMP + H+ + Phosphatidylserine (dihexadec-9-enoyl, n-C16:1) in the cytosol. Phosphatidylserine syntase (n-C16:1) (EC 2.7.8.8), encoded by pssA [UM146_03790].
- H+ + Phosphatidylserine (dihexadec-9-enoyl, n-C16:1) => CO2 + Phosphatidylethanolamine (dihexadec-9enoyl, n-C16:1) in the cytosol. Phosphatidylserine decarboxylase (n-C16:1) (EC 4.1.1.65), encoded by psd [UM146_21050].
- 2 S-Adenosyl-L-methionine + Phosphatidylethanolamine (dihexadec-9enoyl, n-C16:1) => 2 S-Adenosyl-L-homocysteine + Cyclopropane phosphatidylethanolamine (dihexadec-9,10-cyclo-anoyl, n-C16:0 cyclo) + 2 H+ in the cytosol. Cyclopropane fatty acid synthase (Phosphatidylethanolamine, n-C16:0) (EC 2.1.1.79), encoded by UM146_08840.
- Glycerol 3-phosphate + Octadecanoyl-phosphate (n-C18:0) => 1-octadecanoyl-sn-glycerol 3-phosphate + H+ + Phosphate in the cytosol. Acyl-phosphate:glycerol-3-phosphate acyltransferase (C18:0), encoded by UM146_01005.
- 1-octadecanoyl-sn-glycerol 3-phosphate + Octadecanoyl-ACP (n-C18:0ACP) => Acyl carrier protein + 1,2-dioctadecanoyl-sn-glycerol 3-phosphate in the cytosol. 1-octadecanoyl-sn-glycerol 3-phosphate O-acyltransferase (n-C18:0) (EC 2.3.1.51), encoded by UM146_01250.
- CTP + H+ + 1,2-dioctadecanoyl-sn-glycerol 3-phosphate => CDP-1,2-dioctadecanoylglycerol + Diphosphate in the cytosol. CDP-diacylglycerol synthetase (n-C18:0) (EC 2.7.7.41), encoded by cdsA [UM146_23680].
- CDP-1,2-dioctadecanoylglycerol + H2O => CMP + 2 H+ + 1,2-dioctadecanoyl-sn-glycerol 3-phosphate in the cytosol. CDP-Diacylglycerol pyrophostatase (n-C18:0) (EC 3.6.1.26), encoded by UM146_19820.
- H2O + 1,2-dioctadecanoyl-sn-glycerol 3-phosphate => 1,2-Diacyl-sn-glycerol (dioctadecanoyl, n-C18:0) + Phosphate in the cytosol. Phosphatidate phosphatase (n-C18:0), encoded by UM146_10380.
- 1,2-Diacyl-sn-glycerol (dioctadecanoyl, n-C18:0) + ATP => ADP + H+ + 1,2-dioctadecanoyl-sn-glycerol 3-phosphate in the cytosol. Diacylglycerol kinase (n-C18:0), encoded by UM146_20325.
- CDP-1,2-dioctadecanoylglycerol + Glycerol 3-phosphate => CMP + H+ + Phosphatidylglycerophosphate (dioctadecanoyl, n-C18:0) in the cytosol. Phosphatidylglycerol synthase (n-C18:0) (EC 2.7.8.5), encoded by UM146_07620.
- H2O + Phosphatidylglycerophosphate (dioctadecanoyl, n-C18:0) => Phosphatidylglycerol (dioctadecanoyl, n-C18:0) + Phosphate in the cytosol. Phosphatidylglycerol phosphate phosphatase (n-C18:0) (EC 3.1.3.27), encoded by UM146_15270 or UM146_10380.
- 2-Acyl-sn-glycero-3-phosphoethanolamine (n-C18:0) + Phosphatidylglycerol (dioctadecanoyl, n-C18:0) => Acyl phosphatidylglycerol (n-C18:0) + Sn-Glycero-3-phosphoethanolamine in the cytosol. Lysophospholipase L2 (acyltransferase, 2-acyl-glycerophosphoethanolamine, n-C18:0), encoded by UM146_19260.
- 2-Acyl-sn-glycero-3-phosphoglycerol (n-C18:0) + Phosphatidylglycerol (dioctadecanoyl, n-C18:0) => Acyl phosphatidylglycerol (n-C18:0) + Glycerophosphoglycerol in the cytosol. Lysophospholipase L2 (acyltransferase, 2-acyl-glycerophosphoglycerol, n-C18:0), encoded by UM146_19260.
- CDP-1,2-dioctadecanoylglycerol + L-Serine => CMP + H+ + Phosphatidylserine (dioctadecanoyl, n-C18:0) in the cytosol. Phosphatidylserine syntase (n-C18:0) (EC 2.7.8.8), encoded by pssA [UM146_03790].
- H+ + Phosphatidylserine (dioctadecanoyl, n-C18:0) => CO2 + Phosphatidylethanolamine (dioctadecanoyl, n-C18:0) in the cytosol. Phosphatidylserine decarboxylase (n-C18:0) (EC 4.1.1.65), encoded by psd [UM146_21050].
- Glycerol 3-phosphate + Octadecanoyl-phosphate (n-C18:1) => 1-octadec-11-enoyl-sn-glycerol 3-phosphate + H+ + Phosphate in the cytosol. Acyl-phosphate:glycerol-3-phosphate acyltransferase (C18:1), encoded by UM146_01005.
- 1-octadec-11-enoyl-sn-glycerol 3-phosphate + Cis-octadec-11-enoyl-[acyl-carrier protein] (n-C18:1) => Acyl carrier protein + 1,2-dioctadec-11-enoyl-sn-glycerol 3-phosphate in the cytosol. 1-octadec-7-enoyl-sn-glycerol 3-phosphate O-acyltransferase (n-C18:1) (EC 2.3.1.51), encoded by UM146_01250.
- CTP + H+ + 1,2-dioctadec-11-enoyl-sn-glycerol 3-phosphate => CDP-1,2-dioctadec-11-enoylglycerol + Diphosphate in the cytosol. CDP-diacylglycerol synthetase (n-C18:1) (EC 2.7.7.41), encoded by cdsA [UM146_23680].
- CDP-1,2-dioctadec-11-enoylglycerol + H2O => CMP + 2 H+ + 1,2-dioctadec-11-enoyl-sn-glycerol 3-phosphate in the cytosol. CDP-Diacylglycerol pyrophostatase (n-C18:1) (EC 3.6.1.26), encoded by UM146_19820.
- H2O + 1,2-dioctadec-11-enoyl-sn-glycerol 3-phosphate => 1,2-Diacyl-sn-glycerol (dioctadec-11-enoyl, n-C18:1) + Phosphate in the cytosol. Phosphatidate phosphatase (n-C18:1), encoded by UM146_10380.
- 1,2-Diacyl-sn-glycerol (dioctadec-11-enoyl, n-C18:1) + ATP => ADP + H+ + 1,2-dioctadec-11-enoyl-sn-glycerol 3-phosphate in the cytosol. Diacylglycerol kinase (n-C18:1), encoded by UM146_20325.
- CDP-1,2-dioctadec-11-enoylglycerol + Glycerol 3-phosphate => CMP + H+ + Phosphatidylglycerophosphate (dioctadec-11-enoyl, n-C18:1) in the cytosol. Phosphatidylglycerol synthase (n-C18:1) (EC 2.7.8.5), encoded by UM146_07620.
- H2O + Phosphatidylglycerophosphate (dioctadec-11-enoyl, n-C18:1) => Phosphatidylglycerol (dioctadec-11-enoyl, n-C18:1) + Phosphate in the cytosol. Phosphatidylglycerol phosphate phosphatase (n-C18:1) (EC 3.1.3.27), encoded by UM146_10380 or UM146_15270.
- 2 S-Adenosyl-L-methionine + Phosphatidylglycerol (dioctadec-11-enoyl, n-C18:1) => 2 S-Adenosyl-L-homocysteine + Cyclopropane phosphatidylglycerol (dioctadec-11,12-cyclo-anoyl, n-C18:0 cyclo) + 2 H+ in the cytosol. Cyclopropane fatty acid synthase (Phosphatidylglycerol, n-C18:0) (EC 2.1.1.79), encoded by UM146_08840.
- 2-Acyl-sn-glycero-3-phosphoethanolamine (n-C18:1) + Phosphatidylglycerol (dioctadec-11-enoyl, n-C18:1) => Acyl phosphatidylglycerol (n-C18:1) + Sn-Glycero-3-phosphoethanolamine in the cytosol. Lysophospholipase L2 (acyltransferase, 2-acyl-glycerophosphoethanolamine, n-C18:1), encoded by UM146_19260.
- 2-Acyl-sn-glycero-3-phosphoglycerol (n-C18:1) + Phosphatidylglycerol (dioctadec-11-enoyl, n-C18:1) => Acyl phosphatidylglycerol (n-C18:1) + Glycerophosphoglycerol in the cytosol. Lysophospholipase L2 (acyltransferase, 2-acyl-glycerophosphoglycerol, n-C18:1), encoded by UM146_19260.
- CDP-1,2-dioctadec-11-enoylglycerol + L-Serine => CMP + H+ + Phosphatidylserine (dioctadec-11-enoyl, n-C18:1) in the cytosol. Phosphatidylserine syntase (n-C18:1) (EC 2.7.8.8), encoded by pssA [UM146_03790].
- H+ + Phosphatidylserine (dioctadec-11-enoyl, n-C18:1) => CO2 + Phosphatidylethanolamine (dioctadec-11-enoyl, n-C18:1) in the cytosol. Phosphatidylserine decarboxylase (n-C18:1) (EC 4.1.1.65), encoded by psd [UM146_21050].
- 2 S-Adenosyl-L-methionine + Phosphatidylethanolamine (dioctadec-11-enoyl, n-C18:1) => 2 S-Adenosyl-L-homocysteine + Cyclopropane phosphatidylethanolamine (dioctadec-11,12-cyclo-anoyl, n-C18:0 cyclo) + 2 H+ in the cytosol. Cyclopropane fatty acid synthase (Phosphatidylethanolamine, n-C18:0) (EC 2.1.1.79), encoded by UM146_08840.
- Dodecanoyl-ACP (n-C12:0ACP) + Glycerol 3-phosphate => 1-dodecanoyl-sn-glycerol 3-phosphate + Acyl carrier protein in the cytosol. Glycerol-3-phosphate acyltransferase (C12:0) (EC 2.3.1.15), encoded by UM146_11855 and UM146_20320.
- Glycerol 3-phosphate + Myristoyl-ACP (n-C14:0ACP) => 1-tetradecanoyl-sn-glycerol 3-phosphate + Acyl carrier protein in the cytosol. Glycerol-3-phosphate acyltransferase (C14:0) (EC 2.3.1.15), encoded by UM146_11855 and UM146_20320.
- Glycerol 3-phosphate + Cis-tetradec-7-enoyl-[acyl-carrier protein] (n-C14:1) => 1-tetradec-7-enoyl-sn-glycerol 3-phosphate + Acyl carrier protein in the cytosol. Glycerol-3-phosphate acyltransferase (C14:1) (EC 2.3.1.15), encoded by UM146_11855 and UM146_20320.
- Glycerol 3-phosphate + Palmitoyl-ACP (n-C16:0ACP) => 1-hexadecanoyl-sn-glycerol 3-phosphate + Acyl carrier protein in the cytosol. Glycerol-3-phosphate acyltransferase (C16:0) (EC 2.3.1.15), encoded by UM146_11855 and UM146_20320.
- Glycerol 3-phosphate + Cis-hexadec-9-enoyl-[acyl-carrier protein] (n-C16:1) => 1-hexadec-9-enoyl-sn-glycerol 3-phosphate + Acyl carrier protein in the cytosol. Glycerol-3-phosphate acyltransferase (C16:1) (EC 2.3.1.15), encoded by UM146_11855 and UM146_20320.
- Glycerol 3-phosphate + Octadecanoyl-ACP (n-C18:0ACP) => 1-octadecanoyl-sn-glycerol 3-phosphate + Acyl carrier protein in the cytosol. Glycerol-3-phosphate acyltransferase (C18:0) (EC 2.3.1.15), encoded by UM146_11855 and UM146_20320.
- Glycerol 3-phosphate + Cis-octadec-11-enoyl-[acyl-carrier protein] (n-C18:1) => 1-octadec-11-enoyl-sn-glycerol 3-phosphate + Acyl carrier protein in the cytosol. Glycerol-3-phosphate acyltransferase (C18:1) (EC 2.3.1.15), encoded by UM146_11855 and UM146_20320.
- CDP-1,2-ditetradecanoylglycerol + L-Serine => CMP + H+ + Phosphatidylserine (ditetradecanoyl, n-C14:0) in the cytosol. Phosphatidylserine syntase (n-C14:0), encoded by pssA [UM146_03790].
- H+ + Phosphatidylserine (ditetradecanoyl, n-C14:0) => CO2 + Phosphatidylethanolamine (ditetradecanoyl, n-C14:0) in the cytosol. Phosphatidylserine decarboxylase (n-C14:0), encoded by psd [UM146_21050].
- 2-Acyl-sn-glycero-3-phosphoglycerol (n-C12:0) + Phosphatidylglycerol (didodecanoyl, n-C12:0) => Acyl phosphatidylglycerol (n-C12:0) + Glycerophosphoglycerol in the cytosol. Lysophospholipase L2 (acyltransferase, 2-acyl-glycerophosphoglycerol, n-C12:0), encoded by UM146_19260.
- CDP-1,2-didodecanoylglycerol + L-Serine => CMP + H+ + Phosphatidylserine (didodecanoyl, n-C12:0) in the cytosol. Phosphatidylserine syntase (n-C12:0) (EC 2.7.8.8), encoded by pssA [UM146_03790].
- H+ + Phosphatidylserine (didodecanoyl, n-C12:0) => CO2 + Phosphatidylethanolamine (didodecanoyl, n-C12:0) in the cytosol. Phosphatidylserine decarboxylase (n-C12:0) (EC 4.1.1.65), encoded by psd [UM146_21050].
- Dodecanoly-phosphate (n-C12:0) + H2O => Dodecanoate (n-C12:0) + 2 H+ + Phosphate in the cytosol. Acylphosphatase (C12:0), encoded by UM146_12735.
- 2-Acyl-sn-glycero-3-phosphoethanolamine (n-C12:0) + ATP + Dodecanoate (n-C12:0) => AMP + Phosphatidylethanolamine (didodecanoyl, n-C12:0) + Diphosphate in the cytosol. 2-acyl-glycerophospho-ethanolamine acyltransferase (n-C12:0), encoded by UM146_02245.
- 2-Acyl-sn-glycero-3-phosphoglycerol (n-C12:0) + ATP + Dodecanoate (n-C12:0) => AMP + Phosphatidylglycerol (didodecanoyl, n-C12:0) + Diphosphate in the cytosol. 2-acyl-glycerophospho-glycerol acyltransferase (n-C12:0), encoded by UM146_02245.
- H+ + Myristoyl-ACP (n-C14:0ACP) + Phosphate => Acyl carrier protein + Tetradecanoyl-phosphate (n-C14:0) in the cytosol. Acyl-(acyl carrier protein):phosphate acyltransferase (C14:0), encoded by UM146_11855 and UM146_11875.
- H2O + Tetradecanoyl-phosphate (n-C14:0) => 2 H+ + Phosphate + Tetradecanoate (n-C14:0) in the cytosol. Acylphosphatase (C14:0), encoded by UM146_12735.
- 2-Acyl-sn-glycero-3-phosphoethanolamine (n-C14:0) + ATP + Tetradecanoate (n-C14:0) => AMP + Phosphatidylethanolamine (ditetradecanoyl, n-C14:0) + Diphosphate in the cytosol. 2-acyl-glycerophospho-ethanolamine acyltransferase (n-C14:0), encoded by UM146_02245.
- 2-Acyl-sn-glycero-3-phosphoglycerol (n-C14:0) + ATP + Tetradecanoate (n-C14:0) => AMP + Phosphatidylglycerol (ditetradecanoyl, n-C14:0) + Diphosphate in the cytosol. 2-acyl-glycerophospho-glycerol acyltransferase (n-C14:0), encoded by UM146_02245.
- H+ + Phosphate + Cis-tetradec-7-enoyl-[acyl-carrier protein] (n-C14:1) => Acyl carrier protein + Tetradecanoyl-phosphate (n-C14:1) in the cytosol. Acyl-(acyl carrier protein):phosphate acyltransferase (C14:1), encoded by UM146_11855 and UM146_11875.
- H2O + Tetradecanoyl-phosphate (n-C14:1) => 2 H+ + Phosphate + Tetradecenoate (n-C14:1) in the cytosol. Acylphosphatase (C14:1), encoded by UM146_12735.
- 2-Acyl-sn-glycero-3-phosphoethanolamine (n-C14:1) + ATP + Tetradecenoate (n-C14:1) => AMP + Phosphatidylethanolamine (ditetradec-7-enoyl, n-C14:1) + Diphosphate in the cytosol. 2-acyl-glycerophospho-ethanolamine acyltransferase (n-C14:1), encoded by UM146_02245.
- 2-Acyl-sn-glycero-3-phosphoglycerol (n-C14:1) + ATP + Tetradecenoate (n-C14:1) => AMP + Phosphatidylglycerol (ditetradec-7-enoyl, n-C14:1) + Diphosphate in the cytosol. 2-acyl-glycerophospho-glycerol acyltransferase (n-C14:1), encoded by UM146_02245.
- H+ + Palmitoyl-ACP (n-C16:0ACP) + Phosphate => Acyl carrier protein + Hexadecanoyl-phosphate (n-C16:0) in the cytosol. Acyl-(acyl carrier protein):phosphate acyltransferase (C16:0), encoded by UM146_11855 and UM146_11875.
- H2O + Hexadecanoyl-phosphate (n-C16:0) => 2 H+ + Hexadecanoate (n-C16:0) + Phosphate in the cytosol. Acylphosphatase (C16:0), encoded by UM146_12735.
- 2-Acyl-sn-glycero-3-phosphoethanolamine (n-C16:0) + ATP + Hexadecanoate (n-C16:0) => AMP + Phosphatidylethanolamine (dihexadecanoyl, n-C16:0) + Diphosphate in the cytosol. 2-acyl-glycerophospho-ethanolamine acyltransferase (n-C16:0) (EC 2.3.1.40), encoded by UM146_02245.
- 2-Acyl-sn-glycero-3-phosphoglycerol (n-C16:0) + ATP + Hexadecanoate (n-C16:0) => AMP + Phosphatidylglycerol (dihexadecanoyl, n-C16:0) + Diphosphate in the cytosol. 2-acyl-glycerophospho-glycerol acyltransferase (n-C16:0), encoded by UM146_02245.
- H+ + Cis-hexadec-9-enoyl-[acyl-carrier protein] (n-C16:1) + Phosphate => Acyl carrier protein + Hexadecanoyl-phosphate (n-C16:1) in the cytosol. Acyl-(acyl carrier protein):phosphate acyltransferase (C16:1), encoded by UM146_11855 and UM146_11875.
- H2O + Hexadecanoyl-phosphate (n-C16:1) => 2 H+ + Hexadecenoate (n-C16:1) + Phosphate in the cytosol. Acylphosphatase (C16:1), encoded by UM146_12735.
- 2-Acyl-sn-glycero-3-phosphoethanolamine (n-C16:1) + ATP + Hexadecenoate (n-C16:1) => AMP + Phosphatidylethanolamine (dihexadec-9enoyl, n-C16:1) + Diphosphate in the cytosol. 2-acyl-glycerophospho-ethanolamine acyltransferase (n-C16:1), encoded by UM146_02245.
- 2-Acyl-sn-glycero-3-phosphoglycerol (n-C16:1) + ATP + Hexadecenoate (n-C16:1) => AMP + Phosphatidylglycerol (dihexadec-9-enoyl, n-C16:1) + Diphosphate in the cytosol. 2-acyl-glycerophospho-glycerol acyltransferase (n-C16:1), encoded by UM146_02245.
- H+ + Octadecanoyl-ACP (n-C18:0ACP) + Phosphate => Acyl carrier protein + Octadecanoyl-phosphate (n-C18:0) in the cytosol. Acyl-(acyl carrier protein):phosphate acyltransferase (C18:0), encoded by UM146_11855 and UM146_11875.
- H2O + Octadecanoyl-phosphate (n-C18:0) => 2 H+ + Octadecanoate (n-C18:0) + Phosphate in the cytosol. Acylphosphatase (C18:0), encoded by UM146_12735.
- 2-Acyl-sn-glycero-3-phosphoethanolamine (n-C18:0) + ATP + Octadecanoate (n-C18:0) => AMP + Phosphatidylethanolamine (dioctadecanoyl, n-C18:0) + Diphosphate in the cytosol. 2-acyl-glycerophospho-ethanolamine acyltransferase (n-C18:0) (EC 2.3.1.40), encoded by UM146_02245.
- 2-Acyl-sn-glycero-3-phosphoglycerol (n-C18:0) + ATP + Octadecanoate (n-C18:0) => AMP + Phosphatidylglycerol (dioctadecanoyl, n-C18:0) + Diphosphate in the cytosol. 2-acyl-glycerophospho-glycerol acyltransferase (n-C18:0), encoded by UM146_02245.
- H+ + Cis-octadec-11-enoyl-[acyl-carrier protein] (n-C18:1) + Phosphate => Acyl carrier protein + Octadecanoyl-phosphate (n-C18:1) in the cytosol. Acyl-(acyl carrier protein):phosphate acyltransferase (C18:1), encoded by UM146_11855 and UM146_11875.
- H2O + Octadecanoyl-phosphate (n-C18:1) => 2 H+ + Octadecenoate (n-C18:1) + Phosphate in the cytosol. Acylphosphatase (C18:1), encoded by UM146_12735.